# kanosamine kinase
EC 2.7.1.179
Class: Transferases > Transferring phosphorus-containing groups > Phosphotransferases with an alcohol group as acceptor
Systematic name: ATP:kanosamine 6-phosphotransferase
Also called: rifN (gene name)

Reaction
ATP + kanosamine = ADP + kanosamine 6-phosphate

Reactions in KEGG
ATP + Kanosamine <=> ADP + Kanosamine 6-phosphate (R06588)

Substrates
ATP; kanosamine

Products
ADP; kanosamine 6-phosphate

Pathways
Biosynthesis of ansamycins (map01051)
Biosynthesis of secondary metabolites (map01110)

Comment
The enzyme from the bacterium Amycolatopsis mediterranei is specific for kanosamine.

Orthologs
kanosamine 6-kinase (rifN, asm22, K16018)

History
EC 2.7.1.179 created 2013

References
Arakawa K et al. Characterization of the early stage aminoshikimate pathway in the formation of 3-amino-5-hydroxybenzoic acid: the RifN protein specifically converts kanosamine into kanosamine 6-phosphate. J Am Chem Soc 124:10644-5 (2002) PMID:12207505
